MNXR180543: JM_Cre_540

Reaction: CO2 [side 1] = Extracellular Carbon Dioxide [side 2]
Not balanced or not checked. Transport between compartments.
Compounds:
- CO2 (MNXM13; chebi:16526), CO2, charge 0, SMILES O=C=O
- Extracellular Carbon Dioxide (MNXM511927; seedM:cpd29976)

The same reaction in each source database:
- ModelSEED rxn34071 (JM_Cre_540): Extracellular Carbon Dioxide [outside] = CO2 [inside]
